MNXR196489: ABC-type heme transporter

Reaction: heme b [side 1] + H(+) [side 1] + ADP [side 1] + phosphate [side 1] = heme b [side 2] + ATP [side 1] + H2O [side 1]
Mass and charge balanced. Transport between compartments.
EC numbers: 7.6.2.5 (ABC-type heme transporter)

The same reaction in each source database:
- MetaCyc 3.6.3.41-RXN: heme b [outside] + ATP [inside] + H2O [inside] => heme b [inside] + ADP [inside] + phosphate [inside] + H+ [inside]
